Target: PTPDC1
Organism: Homo sapiens
Identifier: A2A3K4
Protein name: Protein tyrosine phosphatase domain-containing protein 1

Regulation collected from pathway and interaction resources:
AR (Androgen receptor) regulates transcription of PTPDC1 [HTRIdb; PMID 20610535]
Binding partners, no direction known: MAPK1 [HINT, HuRI, IntAct; PMID 33961781, 32296183]

Intercellular roles and location: intracellular